2-amino-9H-pyrido(2,3-b)indole
organism not stated, Comparative Toxicogenomics Database, MeSH C017822

Interactions in context:
- CYP1A2 protein results in increased activity of and results in increased oxidation of 2-amino-9H-pyrido(2,3-b)indole (PMID 19243127)
- [CYP1A2 protein results in increased activity of and results in increased oxidation of 2-amino-9H-pyrido(2,3-b)indole] which results in increased chemical synthesis of 2-amino-9H-pyrido(2,3-b)indole metabolite (PMID 19243127)
